Reaction: H(+) [side 1] + ADP [side 1] + thiamine [side 1] + phosphate [side 1] = ATP [side 1] + thiamine [side 2] + H2O [side 1]
Mass and charge balanced. Transport between compartments.

The same reaction in each source database:
- BiGG: ADP C10H12N5O10P2 [cytosol] + H+ [cytosol] + Phosphate [cytosol] + Thiamin [cytosol] = ATP C10H12N5O13P3 [cytosol] + H2O H2O [cytosol] + Thiamin [extracellular]
- BiGG: ADP C10H12N5O10P2 [cytosol] + H+ [cytosol] + Phosphate [cytosol] + Thiamin [cytosol] = ATP C10H12N5O13P3 [cytosol] + H2O H2O [cytosol] + Thiamin [periplasm]
- MetaCyc: ATP [inside] + thiamine [outside] + H2O [inside] => ADP [inside] + phosphate [inside] + thiamine [inside] + H+ [inside]
- ModelSEED: H2O [inside] + ATP [inside] + Thiamin [outside] = ADP [inside] + Phosphate [inside] + H+ [inside] + Thiamin [inside]
- VMH: Water [cytosol] + ATP [cytosol] + Thiamin [extracellular] => h [cytosol] + ADP [cytosol] + hydrogenphosphate [cytosol] + Thiamin [cytosol]
- VMH: Water [cytosol] + ATP [cytosol] + Thiamin [periplasm] => h [cytosol] + ADP [cytosol] + hydrogenphosphate [cytosol] + Thiamin [cytosol]

Names: Thiamine transport via ABC system; Thiamine transport via ABC system (periplasm); thiamine transport via ABC system; ABC-32-RXN.cp; THMabc; Thiamin-ABC transport; thiaminetransportviaABCsystem; ABC-type thiamine transporter
EC numbers: 7.6.2.15 (ABC-type thiamine transporter); 7.6.2.p
Source identifiers: BiGG THMabc, BiGG THMabcpp, MetaCyc ABC-32-RXN, ModelSEED rxn05177, ModelSEED rxn09297, VMH THMabc, VMH THMabcpp
MetaNetX MNXR104827
